ZC116.3, Protein ZC116.3 (Caenorhabditis elegans)

Lipid-related gene in the LIPID MAPS Proteome Database (LMP008022). Gene ID 179729. UniProt Q20911.

Synonyms: CELE_ZC116.3
Alternate names: Protein ZC116.3
Function: Cotransporter which plays a role in lipoprotein, vitamin and iron metabolism, by facilitating their uptake. {ECO:0000250}.
Similarity: Contains 23 CUB domains. {ECO:0000255 PROSITE- ProRule:PRU00059}.
Similarity: Contains 7 EGF-like domains. {ECO:0000255 PROSITE- ProRule:PRU00076}.
Subcellular Location: Secreted {ECO:0000305}.
Reactome pathways: Collagen biosynthesis and modifying enzymes; Collagen formation; Extracellular matrix organization
GO function: calcium ion binding (IEA)
GO process: lipid metabolic process (IEA); protein transport (IEA)
GO component: extracellular region (IEA)
Domains: CUB domain; EGF-like calcium-binding domain; EGF-like calcium-binding, conserved site; EGF-like, conserved site; EGF-type aspartate/asparagine hydroxylation site; Epidermal growth factor-like domain